Reaction: H+ + NADPH + O2 + 6,8a-Seco-6,8a-deoxy-5-oxoavermectin ''2b'' aglycone <-> H2O + NADP+ + 5-Oxoavermectin ''2b'' aglycone (SABIO-RK)